Organism: Escherichia coli K-12 MG1655
EC: 1.7.1.-, 1.6.5.10

Reactions:
Trinitrotoluene + 2 NADPH + 2 Hydrogen ion <=> 4-Hydroxylamino-2,6-dinitrotoluene + 2 NADP + Water
Trinitrotoluene + 2 NADH + 2 Hydrogen ion <=> 4-Hydroxylamino-2,6-dinitrotoluene + 2 NAD + Water
Trinitrotoluene + 2 NADH + 2 Hydrogen ion <=> 2-Hydroxylamino-4,6-dinitrotoluene + 2 NAD + Water

Pathways:
Trinitrotoluene degradation (ec00633)

Metabolites:
Hydrogen ion; NAD; NADH; NADP; NADPH; Water

Protein: nitroreductase A, NADPH-dependent, FMN-dependent (EC:1.-.-.-) (nfsA, b0851, UniProt P17117)